RST1, ARM repeat superfamily protein (Arabidopsis thaliana)
===========================================================

Lipid-related gene in the LIPID MAPS Proteome Database (LMP011143). Gene ID 822389. UniProt Q7XZF5.

Synonyms: RESURRECTION1; RST1
Alternate names: ARM repeat superfamily protein
Summary: A novel protein, did not show high similarity to any protein of known function; reveals a novel genetic connection between lipid synthesis and embryo development. Expressed in all tissues examined including leaves, flowers, roots, stems, and siliques, but accumulation levels were not correlated with the degree to which different organs appeared affected by the mutation. Mutant plants showed alterations in the cuticular wax profiles and embryo development.
Disruption Phenotype: Shrunken non viable seeds due to arrested embryo development when homozygous. Alteration in cuticular waxes with elevated amounts of cutin monomers in leaves. Susceptibility to the obligate biotrophic fungus E.cichoracearum and increased resistance to the necrotrophic fungi B.cinerea and A.brassicicola. {ECO:0000269 PubMed:16183838, ECO:0000269 PubMed:19625635}.
Function: Involved in cuticular wax formation. Required for the synthesis of alkanes from wax precursors. May play a role in acyl- CoA reduction to aldehydes. {ECO:0000269 PubMed:16183838, ECO:0000269 PubMed:19625635}.
Subcellular Location: Cell membrane {ECO:0000305 PubMed:19625635}; Multi-pass membrane protein {ECO:0000305 PubMed:19625635}.
Tissue Specificity: Expressed in the vasculature of leaves, petioles and hypocotyls, anthers of mature flowers and siliques. Expressed at low levels in roots and stems. {ECO:0000269 PubMed:16183838, ECO:0000269 PubMed:19625635}.
GO process: alkane biosynthetic process (IMP); defense response (IEA); lipid metabolic process (IEA); seed development (IMP)
GO component: integral component of membrane (IEA); plasma membrane (IEA)
Domains: Armadillo-type fold; Domain of unknown function DUF3730